Organism: Wigglesworthia glossinidia brevipalpis

Sub-pathway: protoheme from protoporphyrin-IX
Step 1 of 1: Ferrochelatase, gene hemH (WIGBR5290), UniProt Q8D226, EC 4.98.1.1
  heme b + 2 H(+) = protoporphyrin IX + Fe(2+) [RHEA:22584]
  Location: Cytoplasm
  Function: Catalyzes the ferrous insertion into protoporphyrin IX.
  Evidence for the pathway: by sequence model

Pathway: protoheme biosynthesis (porphyrin-containing compound metabolism) in Wigglesworthia glossinidia brevipalpis.
